# GltR - Bacillales

Organism: Bacillales
Source: RegPrecise 3
Regulator type: Transcription factor
Regulation mode: repressor (activator)
Genomes: Bacillus subtilis subsp. subtilis str. 168 (2 genes); Paenibacillus sp. JDR-2 (3 genes)
Most common sites: GACATCTCAAAATCAGATATC, GATATCATTTTTTCAGATATT, GCTATCTCTTTTCGGGATAGC, AATATCTGAAAAAATGATATC

Regulated gene orthologs, most conserved first:
- yrpB (Probable nitronate monooxygenase (EC 1.13.12.16)): 2 of 2 genomes (BSU26800, Pjdr2_3122)
- gltR (Transcriptional regulator, LysR family): 2 of 2 genomes (BSU26670, Pjdr2_3123)
- Pjdr2_3124 (Major facilitator (MFS) superfamily protein): 1 of 2 genomes (Pjdr2_3124)

Biological process: unknown
Regulator family: LysR
